Relations of Homo sapiens TRIM9 in Comparative Toxicogenomics Database, through Pathway Commons
This database curates links between chemicals and genes. Its gene-to-gene pairs are inferred by rule, often only because both genes are linked to the same chemical, so the cited papers may not show a direct effect.

TRIM9 has its expression controlled by NOG [PMID 27188386].
TRIM9 has its state changed by AQP7 [PMID 11972053, 32406909]; AQP9 [PMID 11972053, 19341753, 32406909]; AS3MT [PMID 28537708, 32406909]; CTSL [PMID 23968587, 32406909]; GSTO1 [PMID 16930657, 32406909]; PNP [PMID 12928150, 19248796, 32406909]; SLCO1B1 [PMID 16479312, 32406909].
TRIM9 is affected by 2,3,7,8-tetrachlorodibenzodioxine [PMID 29704546]; 2-palmitoylglycerol [PMID 37199045]; Arsenic [PMID 25304211]; BKM120 [PMID 36139627]; CGP 52608 [PMID 28238834]; CH-223191 [PMID 29704546]; FR900359 [PMID 37730182]; Resveratrol [PMID 23557933]; aflatoxin B1 [PMID 27153756]; all-trans-retinoic acid [PMID 21934132]; aristolochic acid A [PMID 33212167]; arsenite(3-) [PMID 32406909]; benzo[a]pyrene [PMID 27901495]; cadmium dichloride [PMID 26472689]; carbamazepine [PMID 25979313]; cyclosporin A [PMID 20106945]; dorsomorphin [PMID 27188386]; doxorubicin [PMID 30031762]; fonofos [PMID 22847954]; irinotecan [PMID 18927307]; nickel atom [PMID 24768652]; panobinostat [PMID 26272509, 27188386]; paracetamol [PMID 29067470, 33387578]; parathion [PMID 22847954]; phenobarbital [PMID 19084549].
TRIM9 is affected by sotorasib [PMID 36139627]; sunitinib [PMID 31533062]; terbufos [PMID 22847954]; thimerosal [PMID 27188386]; trametinib [PMID 36139627]; trichostatin A [PMID 24935251, 26272509, 27188386]; valproic acid [PMID 23179753, 24383497, 25979313, 26272509, 27188386, 28001369]; vorinostat [PMID 26272509, 27188386].
TRIM9 is in a complex with G3BP1; RORA.